BPI: pathway-derived functional interactions
Reactome functional interaction network. Organism: Homo sapiens.

BPI inhibits (-) [inhibition] LBP.
BPI is acted on by [expression control] SP3.